Organism: Homo sapiens

Regulation collected from pathway and interaction resources:
1. WNT2 (Protein Wnt-2) acts on [this complex] [CellChatDB, CellPhoneDB, ICELLNET; PMID 24032637, 35303793]
2. WNT3A (Protein Wnt-3a) acts on [this complex] [CellChatDB, CellPhoneDB, ICELLNET; PMID 24032637, 35303793]
3. WNT5A (Protein Wnt-5a) acts on [this complex] [CellPhoneDB, ICELLNET; PMID 24032637, 35303793]
4. Signalling regulators without a cited paper, each inhibits [this complex]: APCDD1, RNF43, ZNRF3 [CellChatDB-cofactors]
5. Signalling regulators without a cited paper, each activates [this complex]: BAMBI [CellChatDB-cofactors]
6. Signalling regulators without a cited paper, each acts on [this complex]: WNT1, WNT16, WNT2B, WNT3, WNT4, WNT6, WNT7A, WNT7B, WNT8A, WNT8B, WNT9A, WNT9B [CellChatDB, CellPhoneDB]; WNT10A, WNT10B [CellChatDB]

Intercellular roles and location: adhesion, cell surface, cell surface ligand, extracellular, intracellular, matrix adhesion, plasma membrane, plasma membrane transmembrane, receptor, transmembrane

Target: FZD3+LRP5
Identifier: complex of O75197_Q9NPG1